Regulated entity: ATP2A3
Type: protein
Organism: Homo sapiens
Identifier: Q93084
Protein name: Sarcoplasmic/endoplasmic reticulum calcium ATPase 3

Curated causal relations that act on it:
- ETS1 (Protein C-ets-1) increases the expression of ATP2A3 by transcriptional regulation.
  Evidence (PMID 12119294; Mus musculus, brain cell line): Ets-1 was able to transactivate the SERCA3 promoter in MoBr 204 as cotransfection of an Ets-1 expression vector increased the activity of the −97/+301-Luc construct by 6-fold.